EC 3.2.1.171: rhamnogalacturonan hydrolase (BRENDA)

Protein:
- Heterobasidion irregulare, Heterobasidion irregulare TC32-1 [Hu 2018]
- B6E8Y7; Irpex lacteus, Irpex lacteus KY2902 [Normand 2012]
- rhgA (P87160); Aspergillus niger [Silva 2016]
- rhgA (Q00001); Aspergillus aculeatus [Pitson 1998, Petersen 1997a, Mutter 1998, Azadi 1995, Kofod 1994, Petersen 1997b]
- rhgB (P87161), rhgA (Q00001); Aspergillus aculeatus [Silva 2016]

Reaction and mechanism:
- Endohydrolysis of alpha-D-GalA-(1->2)-alpha-L-Rha glycosidic bond in the rhamnogalacturonan I backbone with initial inversion of anomeric configuration releasing oligosaccharides with beta-D-GalA at the reducing end (mode of action and site of action, overview. RGI endo-hydrolases, RGHs, attack the RGI backbone randomly in an endo-fashion and catalyse bond cleavage of alpha-(1->2) glycosidic bonds between D-GalpA and L-Rhap. The mechanism involves an inversion of the anomeric C1 configuration in galacturonic acid releasing oligosaccharides with beta-D-GalpA at the reducing end and L-Rhap at the non-reducing end as products); Aspergillus aculeatus, Aspergillus niger [Silva 2016]

Natural substrates and products:
- rhamnogalacturonan I + H2O -> ? (RGI, degrading enzymes are active on the RGI backbone of pectin and are thus strictly specific for cleaving bonds in the repetitive [(1->2)-alpha-L-Rhap-(1->4)-alpha-D-GalpA-(1->2)] structure); Aspergillus aculeatus, Aspergillus niger [Silva 2016]
- rhamnogalacturonan I + H2O -> rhamnogalacturonan I oligosaccharides with D-galacturonic acid at the reducing end and L-rhamnopyranose at the nonreducing end (RGase A is an enzyme implicated in the enzymatic degradation of rhamnogalacturonan I); Aspergillus aculeatus [Petersen 1997b]

Substrates and products:
- RGI endo-hydrolases, RGHs, attack the RGI backbone randomly in an endo-fashion and catalyse bond cleavage of alpha-(1->2) glycosidic bonds between D-GalpA and L-Rhap. The mechanism involves an inversion of the anomeric C1 configuration in galacturonic acid releasing oligosaccharides with beta-D-GalpA at the reducing end and L-Rhap at the non-reducing end as products; Aspergillus niger, Aspergillus aculeatus [Silva 2016]
- RGI endo-hydrolases, RGHs, attack the RGI backbone randomly in an endo-fashion and catalyse bond cleavage of alpha-(1->2) glycosidic bonds between D-GalpA and L-Rhap. The mechanism involves an inversion of the anomeric C1 configuration in galacturonic acid releasing oligosaccharides with beta-D-GalpA at the reducing end and L-Rhap at the non-reducing end as products. Aspergillus aculeatus RhgA catalyses the hydrolytic cleavage of the alpha-D-GalpA-(1->2)-alpha-L-Rhap glycosidic linkages thus releasing (oligomeric) products with Rhap at the non-reducing end; Aspergillus aculeatus [Silva 2016]
- acetylated rhamnogalacturonan + H2O -> ?; Irpex lacteus, Irpex lacteus KY2902 [Normand 2012]
- azurine dyed and cross-linked galactan + H2O -> ?; Aspergillus aculeatus [Kofod 1994]
- MHR-S + H2O -> ? (i.e. saponified modified hairy regions of rhamnogalacturonan I, from apple pectin, residue remaining after enzymatic liquefaction of pectin); Aspergillus aculeatus, Aspergillus niger [Silva 2016]
- non-acetylated rhamnogalacturonan + H2O -> ?; Irpex lacteus, Irpex lacteus KY2902 [Normand 2012]
- partially debranched sycamore rhamnogalacturonan I + H2O -> rhamnogalacturonan I oligosaccharides with D-galacturonic acid at the reducing end and L-rhamnopyranose at the nonreducing end (endohydrolytic cleavage of the -alpha-D-GalpAa-(1->2)-alpha-L-Rhap glycosidic linkage in partially debranched sycamore rhamnogalacturonan I; product: backbone oligosaccharide fragments from partially debranched sycamore rhamnogalacturonan I); Aspergillus aculeatus [Azadi 1995]
- rhamnogalacturonan I + H2O -> ?; Aspergillus aculeatus, Aspergillus niger [Silva 2016]
- rhamnogalacturonan I + H2O -> rhamnogalacturonan I oligosaccharides with beta-D-galacturonic acid at the reducing end and L-rhamnopyranose at the nonreducing end (dearabinosylated and partially degalactosylated saponified modified hairy regions of apple pectin. Rhamnogalacturonan hydrolase also acts with inversion of anomeric configuration during hydrolysis of alpha-D-GalpA-(1->2)-alpha-L-Rhap linkages in rhamnogalacturonan, initially releasing oligosaccharides with beta-D-GalpA at the reducing end); Aspergillus aculeatus [Pitson 1998]
- rhamnogalacturonan I + H2O -> rhamnogalacturonan I oligosaccharides with D-galacturonic acid at the reducing end and L-rhamnopyranose at the nonreducing end (the enzyme is able to cleave rhamnogalacturonan oligomers which contain 5 rhamnose units or more (i.e. degree of polymerization 9) with a rhamnose unit at both nonreducing and reducing end. Its preferential cleavage site is at four units from the first nonreducing rhamnose. In hairy regions of pectin the rhamnogalacturonan stretches have to be at least 13 residues long for rhamnogalacturonan hydrolase to produce one tetramer); Aspergillus aculeatus [Mutter 1998]

Specific activity:
- 0.4 µmol/min/mg (substrate MHR-S, pH 4.5, 30°C); Aspergillus aculeatus [Silva 2016]
- 0.9 µmol/min/mg (substrate MHR-S, pH 4.5, 30°C); Aspergillus niger [Silva 2016]
- 2.5 µmol/min/mg (substrate MHR-S, pH 4.5, 30°C); Aspergillus aculeatus [Silva 2016]
- 28.8 µmol/min/mg (purified recombinant enzyme, substrate acetylated rhamnogalacturonan, pH 5.0, 40°C); Irpex lacteus [Normand 2012]
- 75 µmol/min/mg (purified recombinant enzyme, substrate non-acetylated rhamnogalacturonan, pH 5.0, 40°C); Irpex lacteus [Normand 2012]

Function:
- evolution (phylogenetic and structural traits of RGI hydrolases, overview); Aspergillus aculeatus, Aspergillus niger [Silva 2016]
- evolution (the enzyme belongs to the glycosyl hydrolase family 28, GH28); Irpex lacteus [Normand 2012]
- evolution (the enzyme belongs to the glycosyl hydrolase family 28, GH28. Phylogenetic analysis of endo-rhamnogalacturonases reveals that rhamnogalacturonase genes have been lost in most of the biotrophic and hemibiotrophic plant pathogens investigated but are common in necrotrophic pathogens and saprophytic fungi. Diversity and distribution of fungal endo-rhamnogalacturonase in fungi with different lifestyle, overview); Heterobasidion irregulare [Hu 2018]
- physiological function (endo-rhamnogalacturonase of Heterobasidion irregulare mediates growth on pectin); Heterobasidion irregulare [Hu 2018]

Expression:
- up-regulated (gene HIRHG is highly upregulated during necrotrophic infection of Norway spruce compared with growth in liquid culture); Heterobasidion irregulare [Hu 2018]

Localisation:
- extracellular (the enzyme contains a secretion signal sequence of 22 amino acids); Irpex lacteus [Normand 2012]

Source tissue:
- Heterobasidion irregulare is a conifer pathogen. Gene HIRHG is highly upregulated during necrotrophic infection of Norway spruce compared with growth in liquid culture, the HIRHG encoded protein is produced during fungal growth on complex carbon sources; Heterobasidion irregulare [Hu 2018]

Post-translational modification:
- glycoprotein (a significant amount of glycan structures is attached to the enzyme. Three potential sites for N-linked glycosylation are present in the primary structure of RGase A (amino acid positions 50, 235, and 317). Recombinant RGase A is overglycosylated by approximately 3 kDa compared with native RGase A); Aspergillus aculeatus [Kofod 1994]
- glycoprotein (the enzyme is highly glycosylated corresponding to 5.9 kDa); Aspergillus aculeatus [Petersen 1997a]
- glycoprotein (the enzyme is highly glycosylated: two N-linked and eighteen O-linked glycosylation sites in the structure. The glycan groups bound to RGase A are important to the stability of the crystal); Aspergillus aculeatus [Petersen 1997b]

Variants:
- heterologous expression of the HIRHG gene in the hemibiotrophic fungus Magnaporthe oryzae increases its capacity to grow on pectin, but the transformed Magnaporthe oryzae isolates show significant less infection of rice leaves (from Oryza sativa cv. Nakdongbyeo) compared to the wild-type; Heterobasidion irregulare [Hu 2018]

Subunits:
- structure analysis, overview; Aspergillus aculeatus [Silva 2016]
- x * 44162, calculated from sequence; Aspergillus aculeatus [Kofod 1994]
- x * 44600, about, sequence calculation, x * 56000, recombinant enzyme, SDS-PAGE; Irpex lacteus [Normand 2012]
- x * 46000; Aspergillus aculeatus [Silva 2016]
- x * 47000; Aspergillus niger [Silva 2016]
- x * 50100, MALDI-TOF analysis; Aspergillus aculeatus [Petersen 1997a]
- x * 58000; Aspergillus aculeatus [Silva 2016]
- x * 59000, native enzyme; Aspergillus aculeatus [Kofod 1994]
- x * 62000, recombinant enzyme, SDS-PAGE; Aspergillus aculeatus [Kofod 1994]

Molecular weight:
- 44162 Da (x * 44162, calculated from sequence); Aspergillus aculeatus [Kofod 1994]
- 44600 Da (x * 44600, about, sequence calculation, x * 56000, recombinant enzyme, SDS-PAGE); Irpex lacteus [Normand 2012]
- 50100 Da (x * 50100, MALDI-TOF analysis); Aspergillus aculeatus [Petersen 1997a]
- 56000 Da (x * 44600, about, sequence calculation, x * 56000, recombinant enzyme, SDS-PAGE); Irpex lacteus [Normand 2012]
- 59000 Da (x * 59000, native enzyme); Aspergillus aculeatus [Kofod 1994]
- 62000 Da (x * 62000, recombinant enzyme, SDS-PAGE); Aspergillus aculeatus [Kofod 1994]

pH optimum:
- 3.5; Aspergillus aculeatus [Kofod 1994, Silva 2016]
- 3.6; Aspergillus niger [Silva 2016]
- 4.1; Aspergillus aculeatus [Silva 2016]
- 4.5-5 (recombinant enzyme); Irpex lacteus [Normand 2012]

pH range:
- 3-7 (activity range, overview); Irpex lacteus [Normand 2012]

Temperature optimum:
- rRGase A has no distinct temperature optimum from 30 to 50°C; Aspergillus aculeatus [Kofod 1994]
- 30-50 °C; Aspergillus aculeatus [Silva 2016]
- 40-50 °C (recombinant enzyme); Irpex lacteus [Normand 2012]

Temperature range:
- 20-70 °C (activity range, overview); Irpex lacteus [Normand 2012]

pI:
- 4; Aspergillus niger [Silva 2016]
- 4.2; Aspergillus aculeatus [Silva 2016]
- 4.3 (calculated from sequence); Aspergillus aculeatus [Kofod 1994]
- 4.5 (isoelectric focusing); Aspergillus aculeatus [Kofod 1994]
- 4.6; Aspergillus aculeatus [Silva 2016]
- 6.2 (sequence calculation); Irpex lacteus [Normand 2012]

pH stability:
- 3.5-6 (purified recombinant enzyme, 90 min 50% to 60% of the activity remaining); Irpex lacteus [Normand 2012]
- 6 (unstable above); Aspergillus aculeatus [Kofod 1994]

Thermal stability:
- 50 °C (purified recombinant enzyme, stable up to); Irpex lacteus [Normand 2012]
- 60 °C (2 h, enzyme retains 70% of its activity); Aspergillus aculeatus [Kofod 1994]

Crystal structure:
- hanging-drop vapour-diffusion technique, crystals diffract beyond 2.0 A resolution and belong to one of the orthorhombic space groups 12(1)2(1)2 or I222, with the unit-cell parameters a = 62.9, b = 125.4 and c = 137.0 A; Aspergillus aculeatus [Petersen 1997a]
- structure solved by the single isomorphous replacement method including anomalous scattering to 2.0 A resolution. The enzyme folds into a large right-handed parallel beta helix, with a core composed of 13 turns of b strands. Four parallel beta sheets (PB1, PB1a, PB2 and PB3), formed by the consecutive turns, are typically separated by a residue in the conformation of a left-handed a helix; Aspergillus aculeatus [Petersen 1997b]

Cloning:
- DNA and amino acid sequence determination and analysis, sequence comparisons, recombinant expression in Pichia pastoris X-33; Irpex lacteus [Normand 2012]
- expression in Aspergillus oryzae; Aspergillus aculeatus [Kofod 1994]
- gene HIRHG, phylogenetic analysis, recombinant expression in Magnaporthe oryzae strain KJ201; Heterobasidion irregulare [Hu 2018]
- phylogenetic analysis; Aspergillus aculeatus, Aspergillus niger [Silva 2016]

Names used:
- endo-rhamnogalacturonase; Heterobasidion irregulare [Hu 2018]
- HIRHG; Heterobasidion irregulare [Hu 2018]
- RG hydrolase; Aspergillus aculeatus [Pitson 1998]
- RG-hydrolase; Aspergillus aculeatus, Irpex lacteus [Mutter 1998, Normand 2012]
- RGase A; Aspergillus aculeatus [Pitson 1998, Azadi 1995, Kofod 1994, Petersen 1997b]
- RGH; Aspergillus aculeatus, Aspergillus niger [Silva 2016]
- RGI endo-hydrolase; Aspergillus aculeatus, Aspergillus niger [Silva 2016]
- RGI hydrolase; Aspergillus aculeatus, Aspergillus niger [Silva 2016]
- rhamnogalacturonan hydrolase; Aspergillus aculeatus [Pitson 1998]
- rhamnogalacturonase A; Aspergillus aculeatus [Petersen 1997a, Azadi 1995, Kofod 1994]
- RhgA; Aspergillus aculeatus, Aspergillus niger [Silva 2016]
- RhgA_An; Aspergillus niger [Silva 2016]
- RhgB; Aspergillus aculeatus [Silva 2016]
- RhgB_An; Aspergillus aculeatus [Silva 2016]

References:
[Pitson 1998] Pitson, S.M.; Mutter, M.; van den Broek, L.A.; Voragen, A.G.; Beldman, G. Stereochemical course of hydrolysis catalysed by alpha-L-rhamnosyl and alpha-D-galacturonosyl hydrolases from Aspergillus aculeatus (1998), Biochem. Biophys. Res. Commun., 242, 552-559.
[Petersen 1997a] Petersen, T.N.; Christgau, S.; Kofod, L.V.; Kauppinen, S.; Johnson, A.H.; Larsen, S. Crystallization and preliminary X-ray studies of rhamnogalacturonase A from Aspergillus aculeatus (1997), Acta Crystallogr. Sect. D, 53, 105-107.
[Mutter 1998] Mutter, M.; Renard, C.M.; Beldman, G.; Schols, H.A.; Voragen, A.G. Mode of action of RG-hydrolase and RG-lyase toward rhamnogalacturonan oligomers. Characterization of degradation products using RG-rhamnohydrolase and RG-galacturonohydrolase (1998), Carbohydr. Res., 311, 155-164.
[Azadi 1995] Azadi, P.; O'Neill, M.A.; Bergmann, C.; Darvill, A.G.; Albersheim, P. The backbone of the pectic polysaccharide rhamnogalacturonan I is cleaved by an endohydrolase and an endolyase (1995), Glycobiology, 5, 783-789.
[Kofod 1994] Kofod, L.V. Kauppinen, S.; Christgau, S.; Andersen, L.N.; Heldt-Hansen, H.P.; Dörreich, K.; Dalboge, H.: Cloning and characterization of two structurally and functionally divergent rhamnogalacturonases from Aspergillus aculeatus (1994), J. Biol. Chem., 269, 29182-29189.
[Petersen 1997b] Petersen, T.N.; Kauppinen, S.; Larsen, S. The crystal structure of rhamnogalacturonase A from Aspergillus aculeatus: a right-handed parallel beta helix (1997), Structure, 5, 533-544.
[Normand 2012] Normand, J.; Bonnin, E.; Delavault, P. Cloning and expression in Pichia pastoris of an Irpex lacteus rhamnogalacturonan hydrolase tolerant to acetylated rhamnogalacturonan (2012), Appl. Microbiol. Biotechnol., 94, 1543-1552.
[Hu 2018] Hu, Y.; Kim, S.; Jeon, J.; Elfstrand, M.; Stenlid, J.; Lee, Y.; Olson, A. Characterization of a Heterobasidion irregulare endo-rhamnogalacturonase that mediate growth on pectin (2018), J. Phytopathol., 166, 34-43 .
[Silva 2016] Silva, I.R.; Jers, C.; Meyer, A.S.; Mikkelsen, J.D. Rhamnogalacturonan I modifying enzymes an update (2016), New Biotechnol., 33, 41-54 .